# repulsive guidance molecule A
KEGG ortholog K23096
Symbol: RGMA

[Pathways]
* TGF-beta signaling pathway (map04350)
* Axon guidance (map04360)

[Genes in model organisms]
* Homo sapiens (human): RGMA
* Mus musculus (house mouse): Rgma
* Caenorhabditis elegans (nematode): drag-1
* Rattus norvegicus (rat): Rgma
* Danio rerio (zebrafish): rgmd, rgma

[References]
* Itokazu T et al. Identification of the neogenin-binding site on the repulsive guidance molecule A. PLoS One 7:e32791 (2012) doi:10.1371/journal.pone.0032791
